Ttyh1 (MGI:MGI:1889007)
Organism: Mus musculus
Type: Gene Ontology causal activity model

Annotated activities:
- Ttyh1 has calcium ion binding [PMID 20634317]
- Ttyh1 acts causally upstream of or within mitotic cell cycle (occurs in mouse; occurs in early embryonic cell (metazoa)) [PMID 20568244]
- Ttyh1 acts causally upstream of or within filopodium assembly [PMID 17116230]
- Ttyh1 acts causally upstream of or within cell-cell adhesion [PMID 17116230]
- Ttyh1 acts causally upstream of or within cell-substrate adhesion [PMID 17116230]
Other statements:
- Ttyh1 (located in axon) [GO_REF:0000008]
- Ttyh1 (located in filopodium membrane) [PMID 17116230]
- Ttyh1 (located in filopodium tip) [PMID 17116230]
- Ttyh1 (located in smooth endoplasmic reticulum membrane (part of cerebellum)) [PMID 20568244]